Beta/gamma-crystallin
Organism: Homo sapiens
Source: UniProt family, family

Members (15):
- CRYBA1, CRYBA2, CRYBA4, CRYBB1, CRYBB2, CRYBB3, CRYBG1, CRYBG2, CRYBG3, CRYGA, CRYGB, CRYGC, CRYGD, CRYGN, CRYGS